Reaction: CDP-L-ribitol (MNXM1092685) + Gro-P-beta-D-ManNAc-(1->4)-alpha-D-GlcNAc-PP-Und (MNXM21147) = CMP (MNXM1103302) + Rib-ol-P-Gro-P-ManNAc-GlcNAc-PP-undecaprenol (MNXM165107) + H(+) (MNXM1)
Mass and charge balanced.

The same reaction in each source database:
- MetaCyc: CDP-ribitol + Gro-P-beta-D-ManNAc-(1->4)-alpha-D-GlcNAc-PP-Und => CMP + Rib-ol-P-Gro-P-ManNAc-GlcNAc-PP-undecaprenol + H+
- ModelSEED: CDP-ribitol + prenyl-P-P-GlcNAc-ManNAc-P-Gro = CMP + H+ + 4-O-[1-D-ribitylphospho-(2R)-1-glycerophospho]-N-acetyl-beta-D-mannosaminyl-(1->4)-N-acetyl-alpha-D-glucosaminyl-diphospho-ditrans,octacis-undecaprenol

Names: teichoic acid ribitol-phosphate primase
EC numbers: 2.7.8.46 (teichoic acid ribitol-phosphate primase)
Source identifiers: MetaCyc RXN-18015, ModelSEED rxn41473
MetaNetX MNXR121335
